Relations of Homo sapiens MIR320C1 in Comparative Toxicogenomics Database, through Pathway Commons

MIR320C1 is affected by Arsenic [PMID 30457847]; Lactic Acid [PMID 30851411].